Curated chemical-gene interactions, Comparative Toxicogenomics Database
Organism: Homo sapiens

The compound results in decreased expression of mRNA:
- KLK3 (PMID 17499997)

Interactions in context:
- the compound binds to and results in decreased activity of AR protein (PMID 17499997)
- the compound inhibits the reaction [Dihydrotestosterone binds to AR protein] (PMID 17499997)

Compound: ganoderol B (MeSH C521787)
